Automatic matches of the figure's words to Drosophila melanogaster gene names (unchecked): mid, Su(H), S1P, Pdk1, Akt, hep, emc, chico, Pten, bsk, ac, sens, sc, foxo, gro, ato, CtBP

Caption: A schematic diagram of Notch, InR/Akt, and JNK signaling pathways. The InR/PI3K/Akt and JNK signal transduction pathways regulate transcription by affecting the specific phosphorylation status of dFOXO where the d14-3-3 protein is required for dFOXO to shuttle into the nucleus. Alternatively, the dFOXO protein can shuttle into the nucleus independently of d14-3-3 downstream of the JNK pathway via phosphorylation of an alternative site by Bsk (JNK). The Notch receptor is activated upon Delta binding and the Notch intracellular domain (NICD) is cleaved. The NICD translocates into the nucleus to regulate the expression of the E(spl) gene complex. Oxidative stress activates the JNK pathway. The assembly of corepressor or coactivator proteins with Su(H) affects the expression of the E(spl) gene complex.
Paper: The drosophila T-box transcription factor midline functions within Insulin/Akt and c-Jun-N terminal kinase stress-reactive signaling pathways to regulate interommatial bristle formation and cell survival. Q. Brent Chen, et al. Mech Dev. ;136:8-29. PMC4479208, F1
Pathway figure: Schematic diagram of Notch, InR/Akt, and JNK signaling pathways
